Reaction: UDP (MNXM1102128) + 4-deoxy-4-formamido-alpha-L-arabinopyranosyl di-trans,octa-cis-undecaprenyl phosphate (MNXM1364672) = di-trans,octa-cis-undecaprenyl phosphate (MNXM1372532) + UDP-4-deoxy-4-formamido-beta-L-arabinose (MNXM728269)
Mass and charge balanced.
Compounds:
- UDP (MNXM1102128; chebi:58223), C9H11N2O12P2, charge -3, SMILES O=C1C=CN([C@@H]2O[C@H](COP(=O)([O-])OP(=O)([O-])[O-])[C@@H](O)[C@H]2O)C(=O)N1
- 4-deoxy-4-formamido-alpha-L-arabinopyranosyl di-trans,octa-cis-undecaprenyl phosphate (MNXM1364672; chebi:58909), C61H99NO8P, charge -1, SMILES CC(C)=CCC/C(C)=C/CC/C(C)=C/CC/C(C)=C\CC/C(C)=C\CC/C(C)=C\CC/C(C)=C\CC/C(C)=C\CC/C(C)=C\CC/C(C)=C\CC/C(C)=C\COP(=O)([O-])O[C@@H]1OC[C@H](NC=O)[C@H](O)[C@H]1O
- di-trans,octa-cis-undecaprenyl phosphate (MNXM1372532; chebi:60392), C55H89O4P, charge -2, SMILES CC(C)=CCC/C(C)=C/CC/C(C)=C/CC/C(C)=C\CC/C(C)=C\CC/C(C)=C\CC/C(C)=C\CC/C(C)=C\CC/C(C)=C\CC/C(C)=C\CC/C(C)=C\COP(=O)([O-])[O-]
- UDP-4-deoxy-4-formamido-beta-L-arabinose (MNXM728269; chebi:58709), C15H21N3O16P2, charge -2, SMILES O=CN[C@H]1CO[C@H](OP(=O)([O-])OP(=O)([O-])OC[C@H]2O[C@@H](N3C=CC(=O)NC3=O)[C@H](O)[C@@H]2O)[C@H](O)[C@H]1O

The same reaction in each source database:
- MetaCyc: UDP-4-deoxy-4-formamido-beta-L-arabinopyranose + di-trans,octa-cis-undecaprenyl phosphate => 4-deoxy-4-formamido-alpha-L-arabinopyranosyl ditrans,octacis-undecaprenyl phosphate + UDP
- Rhea: UDP-4-deoxy-4-formamido-beta-L-arabinose + di-trans,octa-cis-undecaprenyl phosphate = 4-deoxy-4-formamido-alpha-L-arabinopyranosyl di-trans,octa-cis-undecaprenyl phosphate + UDP
- ModelSEED: H+ + UDP-L-Ara4FN + di-trans,poly-cis-Undecaprenyl phosphate = UDP + Undecaprenyl phosphate alpha-L-Ara4FN

Names: undecaprenyl-phosphate 4-deoxy-4-formamido-L-arabinose transferase; Ara4FN transferase; RXN0-3521.e; UDP-4-amino-4-deoxy-alpha-L-arabinose:ditrans,octacis-undecaprenyl phosphate 4-amino-4-deoxy-alpha-L-arabinosyltransferase; UDP-4-amino-4-deoxy-alpha-L-arabinose:ditrans,polycis-undecaprenyl phosphate 4-amino-4-deoxy-alpha-L-arabinosyltransferase; polymyxin resistance protein PmrF; undecaprenyl-phosphate Ara4FN transferase
EC numbers: 2.4.2.53 (undecaprenyl-phosphate 4-deoxy-4-formamido-L-arabinose transferase); 2.7.8.30 (Transferred entry: 2.4.2.53)
Source identifiers: MetaCyc RXN0-3521, Rhea 27722, ModelSEED rxn26064
MetaNetX MNXR196020
